biotin synthase
Rhea reaction RHEA:22060 (part 1 of 2)

Enzyme classification: EC 2.8.1.6, biotin synthase
Equation: (4R,5S)-dethiobiotin + (sulfur carrier)-SH + 2 reduced [2Fe-2S]-[ferredoxin] + 2 S-adenosyl-L-methionine = (sulfur carrier)-H + biotin + 2 5'-deoxyadenosine + 2 L-methionine + 2 oxidized [2Fe-2S]-[ferredoxin]
Participants:
- (4R,5S)-dethiobiotin [(4R,5S)-dethiobiotin(1−)]: CHEBI:149473; formula C10H17N2O3, charge -1; SMILES C[C@@H]1NC(=O)N[C@@H]1CCCCCC(=O)[O-]
- (sulfur carrier)-SH: GENERIC:14737; reactive part thiol group (CHEBI:29917)
- 2 x reduced [2Fe-2S]-[ferredoxin]: GENERIC:10001; reactive part [2Fe-2S](1+) (CHEBI:33738)
- 2 x S-adenosyl-L-methionine [S-adenosyl-L-methionine zwitterion]: CHEBI:59789; formula C15H23N6O5S, charge 1; SMILES C[S+](CC[C@H]([NH3+])C(=O)[O-])C[C@H]1O[C@@H](n2cnc3c(N)ncnc32)[C@H](O)[C@@H]1O
- (sulfur carrier)-H: GENERIC:14739; reactive part H group (CHEBI:64428)
- biotin [biotinate]: CHEBI:57586; formula C10H15N2O3S, charge -1; SMILES O=C([O-])CCCC[C@@H]1SC[C@@H]2NC(=O)N[C@@H]21
- 2 x 5'-deoxyadenosine: CHEBI:17319; formula C10H13N5O3, charge 0; SMILES C[C@H]1O[C@@H](n2cnc3c(N)ncnc32)[C@H](O)[C@@H]1O
- 2 x L-methionine [L-methionine zwitterion]: CHEBI:57844; formula C5H11NO2S, charge 0; SMILES CSCC[C@H]([NH3+])C(=O)[O-]
- 2 x oxidized [2Fe-2S]-[ferredoxin]: GENERIC:10000; reactive part [2Fe-2S](2+) (CHEBI:33737)
Reaction SMILES (left to right): C[C@@H]1NC(=O)N[C@@H]1CCCCCC(=O)[O-].*S[H].S1[Fe]S[Fe+]1.S1[Fe]S[Fe+]1.C[S+](CC[C@H]([NH3+])C(=O)[O-])C[C@H]1O[C@@H](N2C=NC3=C2N=CN=C3N)[C@H](O)[C@@H]1O.C[S+](CC[C@H]([NH3+])C(=O)[O-])C[C@H]1O[C@@H](N2C=NC3=C2N=CN=C3N)[C@H](O)[C@@H]1O>>*[H].[H][C@]12CS[C@@H](CCCCC(=O)[O-])[C@@]1([H])NC(=O)N2.C[C@H]1O[C@@H](N2C=NC3=C(N)N=CN=C32)[C@H](O)[C@@H]1O.C[C@H]1O[C@@H](N2C=NC3=C(N)N=CN=C32)[C@H](O)[C@@H]1O.CSCC[C@H]([NH3+])C(=O)[O-].CSCC[C@H]([NH3+])C(=O)[O-].S1[Fe+]S[Fe+]1.S1[Fe+]S[Fe+]1
Status: approved, chemically balanced.
Gene Ontology function: GO:0004076 biotin synthase activity
Cross-references: EcoCyc 2.8.1.6-RXN; MetaCyc 2.8.1.6-RXN; KEGG R01078

Enzymes curated in Swiss-Prot (593 proteins, 589 organisms):
- Escherichia coli (strain K12): bioB, Biotin synthase (P12996; experimental; PMID:11862544, PMID:17014080, PMID:8142361)
- Mycobacterium tuberculosis (strain ATCC 25618 / H37Rv): bioB, Biotin synthase (P9WPQ7; experimental; PMID:27156617, PMID:38755122)
- Acaryochloris marina (strain MBIC 11017): bioB, Biotin synthase (B0CC69; by sequence model)
- Acetivibrio thermocellus (strain ATCC 27405 / DSM 1237 / JCM 9322 / NBRC 103400 / NCIMB 10682 / NRRL B-4536 / VPI 7372) (Clostridium thermocellum): bioB, Biotin synthase (A3DBD3; by sequence model)
- Acidiphilium cryptum (strain JF-5): bioB, Biotin synthase (A5FZN9; by sequence model)
- Acidithiobacillus ferrooxidans (strain ATCC 23270 / DSM 14882 / CIP 104768 / NCIMB 8455) (Ferrobacillus ferrooxidans (strain ATCC 23270)): bioB, Biotin synthase (B7J403; by sequence model)
- Acidithiobacillus ferrooxidans (strain ATCC 53993 / BNL-5-31) (Leptospirillum ferrooxidans (ATCC 53993)): bioB, Biotin synthase (B5ELR8; by sequence model)
- Acidothermus cellulolyticus (strain ATCC 43068 / DSM 8971 / 11B): bioB, Biotin synthase (A0LTP8; by sequence model)
- Acidovorax ebreus (strain TPSY) (Diaphorobacter sp. (strain TPSY)): bioB, Biotin synthase (B9MJH4; by sequence model)
- Acidovorax sp. (strain JS42): bioB, Biotin synthase (A1W7J6; by sequence model)
- Acinetobacter baumannii (strain AB0057): bioB, Biotin synthase (B7I4I4; by sequence model)
- Acinetobacter baumannii (strain AB307-0294): bioB, Biotin synthase (B7H3S4; by sequence model)
- Acinetobacter baumannii (strain ACICU): bioB, Biotin synthase (B2HYX9; by sequence model)
- Acinetobacter baumannii (strain ATCC 17978 / DSM 105126 / CIP 53.77 / LMG 1025 / NCDC KC755 / 5377): bioB, Biotin synthase (A3M4U4; by sequence model)
- Acinetobacter baumannii (strain AYE): bioB, Biotin synthase (B0VCA8; by sequence model)
- Acinetobacter baumannii (strain SDF): bioB, Biotin synthase (B0VR41; by sequence model)
- Acinetobacter baylyi (strain ATCC 33305 / BD413 / ADP1): bioB, Biotin synthase (Q6FAP9; by sequence model)
- Acinetobacter calcoaceticus: bioB, Biotin synthase (Q93GG2; by sequence model)
- Actinobacillus pleuropneumoniae serotype 3 (strain JL03): bioB, Biotin synthase (B0BS22; by sequence model)
- Actinobacillus pleuropneumoniae serotype 5b (strain L20): bioB, Biotin synthase (A3MYI9; by sequence model)
- Actinobacillus pleuropneumoniae serotype 7 (strain AP76): bioB, Biotin synthase (B3GZV8; by sequence model)
- Actinobacillus succinogenes (strain ATCC 55618 / DSM 22257 / CCUG 43843 / 130Z): bioB, Biotin synthase (A6VNF1; by sequence model)
- Aeromonas hydrophila subsp. hydrophila (strain ATCC 7966 / DSM 30187 / BCRC 13018 / CCUG 14551 / JCM 1027 / KCTC 2358 / NCIMB 9240 / NCTC 8049): bioB, Biotin synthase (A0KIC6; by sequence model)
- Aeromonas salmonicida (strain A449): bioB, Biotin synthase (A4SPR7; by sequence model)
- Afipia carboxidovorans (strain ATCC 49405 / DSM 1227 / KCTC 32145 / OM5) (Oligotropha carboxidovorans): bioB, Biotin synthase (B6JDD7; by sequence model)
- Agrobacterium fabrum (strain C58 / ATCC 33970) (Agrobacterium tumefaciens (strain C58)): bioB, Biotin synthase (A9CFX5; by sequence model)
- Akkermansia muciniphila (strain ATCC BAA-835 / DSM 22959 / JCM 33894 / BCRC 81048 / CCUG 64013 / CIP 107961 / Muc): bioB, Biotin synthase (B2UNW0; by sequence model)
- Albidiferax ferrireducens (strain ATCC BAA-621 / DSM 15236 / T118) (Rhodoferax ferrireducens): bioB, Biotin synthase (Q21W43; by sequence model)
- Alcanivorax borkumensis (strain ATCC 700651 / DSM 11573 / NCIMB 13689 / SK2): bioB, Biotin synthase (Q0VMD0; by sequence model)
- Aliarcobacter butzleri (strain RM4018) (Arcobacter butzleri): bioB, Biotin synthase (A8EWX7; by sequence model)
- Aliivibrio fischeri (strain ATCC 700601 / ES114) (Vibrio fischeri): bioB, Biotin synthase (B1WN69; by sequence model)
- Aliivibrio fischeri (strain MJ11) (Vibrio fischeri): bioB, Biotin synthase (B5EUQ0; by sequence model)
- Aliivibrio salmonicida (strain LFI1238) (Vibrio salmonicida (strain LFI1238)): bioB, Biotin synthase (B6ESC7; by sequence model)
- Alkalilimnicola ehrlichii (strain ATCC BAA-1101 / DSM 17681 / MLHE-1): bioB, Biotin synthase (Q0A5W1; by sequence model)
- Alkaliphilus metalliredigens (strain QYMF): bioB, Biotin synthase (A6TT61; by sequence model)
- Alteromonas mediterranea (strain DSM 17117 / CIP 110805 / LMG 28347 / Deep ecotype): bioB, Biotin synthase (B4S0P9; by sequence model)
- Anaeromyxobacter dehalogenans (strain 2CP-C): bioB, Biotin synthase (Q2IF61; by sequence model)
- Anaeromyxobacter dehalogenans (strain ATCC BAA-258 / DSM 21875 / 2CP-1): bioB, Biotin synthase (B8J638; by sequence model)
- Anaeromyxobacter sp. (strain Fw109-5): bioB, Biotin synthase (A7HG97; by sequence model)
- Anaeromyxobacter sp. (strain K): bioB, Biotin synthase (B4UCB2; by sequence model)
- Anaplasma marginale (strain Florida): bioB, Biotin synthase (B9KGM2; by sequence model)
- Anaplasma marginale (strain St. Maries): bioB, Biotin synthase (Q5PA14; by sequence model)
- Anaplasma phagocytophilum (strain HZ): bioB, Biotin synthase (Q2GLB4; by sequence model)
- Anoxybacillus flavithermus (strain DSM 21510 / WK1): bioB, Biotin synthase (B7GKT8; by sequence model)
- Aquifex aeolicus (strain VF5): bioB, Biotin synthase (O67104; by sequence model)
- Arabidopsis thaliana (Mouse-ear cress): BIO2, Biotin synthase, mitochondrial (P54967)
- Aromatoleum aromaticum (strain DSM 19018 / LMG 30748 / EbN1) (Azoarcus sp. (strain EbN1)): bioB, Biotin synthase (Q5P7M6; by sequence model)
- Arthrobacter sp. (strain FB24): bioB, Biotin synthase (A0JTA3; by sequence model)
- Aspergillus nidulans (strain FGSC A4 / ATCC 38163 / CBS 112.46 / NRRL 194 / M139) (Emericella nidulans): bioB, Biotin synthase, mitochondrial (Q5AYI7; curator inference; PMID:20713166)
- Azoarcus olearius: bioB, Biotin synthase (A1K9C8; by sequence model)
- Azorhizobium caulinodans (strain ATCC 43989 / DSM 5975 / JCM 20966 / LMG 6465 / NBRC 14845 / NCIMB 13405 / ORS 571): bioB, Biotin synthase (A8IJU8; by sequence model)
- Bacillus amyloliquefaciens (Bacillus velezensis): bioB, Biotin synthase (Q70JZ1; by sequence model)
- Bacillus anthracis: bioB, Biotin synthase (Q81MB3; by sequence model)
- Bacillus cereus (strain AH187): bioB, Biotin synthase (B7HNN1; by sequence model)
- Bacillus cereus (strain AH820): bioB, Biotin synthase (B7JLW9; by sequence model)
- Bacillus cereus (strain ATCC 10987 / NRS 248): bioB, Biotin synthase (Q731I2; by sequence model)
- Bacillus cereus (strain ATCC 14579 / DSM 31 / CCUG 7414 / JCM 2152 / NBRC 15305 / NCIMB 9373 / NCTC 2599 / NRRL B-3711): bioB, Biotin synthase (Q818X3; by sequence model)
- Bacillus cereus (strain B4264): bioB, Biotin synthase (B7HAY7; by sequence model)
- Bacillus cereus (strain G9842): bioB, Biotin synthase (B7IWM8; by sequence model)
- Bacillus cereus (strain Q1): bioB, Biotin synthase (B9IWX7; by sequence model)
- Bacillus cereus (strain ZK / E33L): bioB, Biotin synthase (Q635G7; by sequence model)
- Bacillus cytotoxicus (strain DSM 22905 / CIP 110041 / 391-98 / NVH 391-98): bioB, Biotin synthase (A7GSD8; by sequence model)
- Bacillus licheniformis (strain ATCC 14580 / DSM 13 / JCM 2505 / CCUG 7422 / NBRC 12200 / NCIMB 9375 / NCTC 10341 / NRRL NRS-1264 / Gibson 46): bioB, Biotin synthase (Q65MK9; by sequence model)
- Bacillus mycoides (strain KBAB4) (Bacillus weihenstephanensis): bioB, Biotin synthase (A9VG53; by sequence model)
- Bacillus pumilus (strain SAFR-032): bioB, Biotin synthase (A8FGR8; by sequence model)
- Bacillus subtilis (strain 168): bioB, Biotin synthase (P53557; by sequence model)
- Bacillus subtilis subsp. natto: bioB, Biotin synthase (Q8KZM7; by sequence model)
- Bacillus thuringiensis (strain Al Hakam): bioB, Biotin synthase (A0RIB6; by sequence model)
- Bacillus thuringiensis subsp. konkukian (strain 97-27): bioB, Biotin synthase (Q6HE51; by sequence model)
- Bacillus velezensis (strain DSM 23117 / BGSC 10A6 / LMG 26770 / FZB42) (Bacillus amyloliquefaciens subsp. plantarum): bioB, Biotin synthase (A7Z5B2; by sequence model)
- Bacteroides fragilis (strain 638R): bioB, Biotin biosynthesis bifunctional protein BioAB (E1WTS4)
- Bacteroides fragilis (strain ATCC 25285 / DSM 2151 / CCUG 4856 / JCM 11019 / LMG 10263 / NCTC 9343 / Onslow / VPI 2553 / EN-2): bioB, Biotin biosynthesis bifunctional protein BioAB (Q5LEY1)
- Bacteroides fragilis (strain YCH46): bioB, Biotin biosynthesis bifunctional protein BioAB (Q64VX4)
- Bacteroides helcogenes (strain ATCC 35417 / DSM 20613 / JCM 6297 / CCUG 15421 / P 36-108): bioB, Biotin biosynthesis bifunctional protein BioAB (E6SRG2)
- Bacteroides thetaiotaomicron (strain ATCC 29148 / DSM 2079 / JCM 5827 / CCUG 10774 / NCTC 10582 / VPI-5482 / E50): bioB, Biotin biosynthesis bifunctional protein BioAB (Q8A7T2)
- Baumannia cicadellinicola subsp. Homalodisca coagulata: bioB, Biotin synthase (Q1LTL8; by sequence model)
- Beijerinckia indica subsp. indica (strain ATCC 9039 / DSM 1715 / NCIMB 8712): bioB, Biotin synthase (B2IEZ6; by sequence model)
- Bordetella avium (strain 197N): bioB, Biotin synthase (Q2KWF1; by sequence model)
- Bordetella bronchiseptica (strain ATCC BAA-588 / NCTC 13252 / RB50) (Alcaligenes bronchisepticus): bioB, Biotin synthase (Q7WMQ3; by sequence model)
- Bordetella parapertussis (strain 12822 / ATCC BAA-587 / NCTC 13253): bioB, Biotin synthase (Q7WB85; by sequence model)
- Bordetella pertussis (strain Tohama I / ATCC BAA-589 / NCTC 13251): bioB, Biotin synthase (Q7VVF1; by sequence model)
- Bordetella petrii (strain ATCC BAA-461 / DSM 12804 / CCUG 43448 / CIP 107267 / Se-1111R): bioB, Biotin synthase (A9I023; by sequence model)
- Brachyspira hyodysenteriae (strain ATCC 49526 / WA1): bioB, Biotin synthase (C0QVM0; by sequence model)
- Bradyrhizobium diazoefficiens (strain JCM 10833 / BCRC 13528 / IAM 13628 / NBRC 14792 / USDA 110): bioB, Biotin synthase (Q9AMS7; by sequence model)
- Bradyrhizobium sp. (strain BTAi1 / ATCC BAA-1182): bioB, Biotin synthase (A5EFG5; by sequence model)
- Bradyrhizobium sp. (strain ORS 278): bioB, Biotin synthase (A4YQS3; by sequence model)
- Brucella abortus (strain 2308): bioB, Biotin synthase (Q2YKB8; by sequence model)
- Brucella abortus (strain S19): bioB, Biotin synthase (B2SBF0; by sequence model)
- Brucella abortus biovar 1 (strain 9-941): bioB, Biotin synthase (Q577P8; by sequence model)
- Brucella anthropi (strain ATCC 49188 / DSM 6882 / CCUG 24695 / JCM 21032 / LMG 3331 / NBRC 15819 / NCTC 12168 / Alc 37) (Ochrobactrum anthropi): bioB, Biotin synthase (A6X2S8; by sequence model)
- Brucella canis (strain ATCC 23365 / NCTC 10854 / RM-666): bioB, Biotin synthase (A9MBD6; by sequence model)
- Brucella melitensis biotype 1 (strain ATCC 23456 / CCUG 17765 / NCTC 10094 / 16M): bioB, Biotin synthase (Q8YBW1; by sequence model)
- Brucella melitensis biotype 2 (strain ATCC 23457): bioB, Biotin synthase (C0RL26; by sequence model)
- Brucella ovis (strain ATCC 25840 / 63/290 / NCTC 10512): bioB, Biotin synthase (A5VUG1; by sequence model)
- Brucella suis (strain ATCC 23445 / NCTC 10510): bioB, Biotin synthase (A9WYH2; by sequence model)
- Brucella suis biovar 1 (strain 1330): bioB, Biotin synthase (Q8FWG3; by sequence model)
- Buchnera aphidicola subsp. Acyrthosiphon pisum (strain 5A): bioB, Biotin synthase (B8D983; by sequence model)
- Buchnera aphidicola subsp. Acyrthosiphon pisum (strain APS) (Acyrthosiphon pisum symbiotic bacterium): bioB, Biotin synthase (P57378; by sequence model)
- Buchnera aphidicola subsp. Acyrthosiphon pisum (strain Tuc7): bioB, Biotin synthase (B8D7I5; by sequence model)
- Buchnera aphidicola subsp. Baizongia pistaciae (strain Bp): bioB, Biotin synthase (Q89AK5; by sequence model)
- Buchnera aphidicola subsp. Schizaphis graminum (strain Sg): bioB, Biotin synthase (Q8K9P1; by sequence model)
- Burkholderia ambifaria (strain ATCC BAA-244 / DSM 16087 / CCUG 44356 / LMG 19182 / AMMD) (Burkholderia cepacia (strain AMMD)): bioB, Biotin synthase (Q0BBD4; by sequence model)
- Burkholderia ambifaria (strain MC40-6): bioB, Biotin synthase (B1YNS2; by sequence model)
- Burkholderia cenocepacia (strain ATCC BAA-245 / DSM 16553 / LMG 16656 / NCTC 13227 / J2315 / CF5610) (Burkholderia cepacia (strain J2315)): bioB, Biotin synthase (B4E9L4; by sequence model)
- Burkholderia cenocepacia (strain HI2424): bioB, Biotin synthase (A0KB05; by sequence model)
- Burkholderia lata (strain ATCC 17760 / DSM 23089 / LMG 22485 / NCIMB 9086 / R18194 / 383): bioB, Biotin synthase (Q39CE4; by sequence model)
- Burkholderia mallei (strain ATCC 23344): bioB, Biotin synthase (Q62MW9; by sequence model)
- Burkholderia mallei (strain NCTC 10229): bioB, Biotin synthase (A2S7R3; by sequence model)
- Burkholderia mallei (strain NCTC 10247): bioB, Biotin synthase (A3MNG1; by sequence model)
- Burkholderia mallei (strain SAVP1): bioB, Biotin synthase (A1V817; by sequence model)
- Burkholderia multivorans (strain ATCC 17616 / 249): bioB, Biotin synthase (A9AE44; by sequence model)
- Burkholderia orbicola (strain AU 1054): bioB, Biotin synthase (Q1BT34; by sequence model)
- Burkholderia orbicola (strain MC0-3): bioB, Biotin synthase (B1JZE1; by sequence model)
- Burkholderia pseudomallei (strain 1106a): bioB, Biotin synthase (A3NQS1; by sequence model)
- Burkholderia pseudomallei (strain 1710b): bioB, Biotin synthase (Q3JWR8; by sequence model)
- Burkholderia pseudomallei (strain 668): bioB, Biotin synthase (A3N520; by sequence model)
- Burkholderia pseudomallei (strain K96243): bioB, Biotin synthase (Q63Y25; by sequence model)
- Burkholderia thailandensis (strain ATCC 700388 / DSM 13276 / CCUG 48851 / CIP 106301 / E264): bioB, Biotin synthase (Q2T1Q4; by sequence model)
- Burkholderia vietnamiensis (strain G4 / LMG 22486) (Burkholderia cepacia (strain R1808)): bioB, Biotin synthase (A4JIB7; by sequence model)
- Caldicellulosiruptor bescii (strain ATCC BAA-1888 / DSM 6725 / KCTC 15123 / Z-1320) (Anaerocellum thermophilum): bioB, Biotin synthase (B9MP50; by sequence model)
- Caldicellulosiruptor saccharolyticus (strain ATCC 43494 / DSM 8903 / Tp8T 6331): bioB, Biotin synthase (A4XGB8; by sequence model)
- Campylobacter concisus (strain 13826): bioB, Biotin synthase (A7ZFR4; by sequence model)
- Campylobacter curvus (strain 525.92): bioB, Biotin synthase (A7H0I4; by sequence model)
- Campylobacter fetus subsp. fetus (strain 82-40): bioB, Biotin synthase (A0RME8; by sequence model)
- Campylobacter hominis (strain ATCC BAA-381 / DSM 21671 / CCUG 45161 / LMG 19568 / NCTC 13146 / CH001A): bioB, Biotin synthase (A7I1A0; by sequence model)
- Campylobacter jejuni (strain RM1221): bioB, Biotin synthase (Q5HSB2; by sequence model)
- Campylobacter jejuni subsp. doylei (strain ATCC BAA-1458 / RM4099 / 269.97): bioB, Biotin synthase (A7H632; by sequence model)
- Campylobacter jejuni subsp. jejuni serotype O:2 (strain ATCC 700819 / NCTC 11168): bioB, Biotin synthase (Q0P7U6; by sequence model)
- Campylobacter jejuni subsp. jejuni serotype O:23/36 (strain 81-176): bioB, Biotin synthase (A1W1T3; by sequence model)
- Campylobacter jejuni subsp. jejuni serotype O:6 (strain 81116 / NCTC 11828): bioB, Biotin synthase (A8FNZ2; by sequence model)
- Campylobacter lari (strain RM2100 / D67 / ATCC BAA-1060): bioB, Biotin synthase (B9KEN8; by sequence model)
- Carboxydothermus hydrogenoformans (strain ATCC BAA-161 / DSM 6008 / Z-2901): bioB, Biotin synthase (Q3ADP5; by sequence model)
- Caulobacter sp. (strain K31): bioB, Biotin synthase (B0T1Y4; by sequence model)
- Caulobacter vibrioides (strain ATCC 19089 / CIP 103742 / CB 15) (Caulobacter crescentus): bioB, Biotin synthase (Q9A2N5; by sequence model)
- Caulobacter vibrioides (strain NA1000 / CB15N) (Caulobacter crescentus): bioB, Biotin synthase (B8H640; by sequence model)
- Cellvibrio japonicus (strain Ueda107) (Pseudomonas fluorescens subsp. cellulosa): bioB, Biotin synthase (B3PI87; by sequence model)
- Cenarchaeum symbiosum (strain A): bioB, Biotin synthase (A0RW96; by sequence model)
- Cereibacter sphaeroides (strain ATCC 17023 / DSM 158 / JCM 6121 / CCUG 31486 / LMG 2827 / NBRC 12203 / NCIMB 8253 / ATH 2.4.1.) (Rhodobacter sphaeroides): bioB, Biotin synthase (Q3J561; by sequence model)
- Cereibacter sphaeroides (strain ATCC 17029 / ATH 2.4.9) (Rhodobacter sphaeroides): bioB, Biotin synthase (A3PH74; by sequence model)
- Cereibacter sphaeroides (strain KD131 / KCTC 12085) (Rhodobacter sphaeroides): bioB, Biotin synthase (B9KM96; by sequence model)
- Chlamydia abortus (strain DSM 27085 / S26/3) (Chlamydophila abortus): bioB, Biotin synthase (Q5L5F9; by sequence model)
- Chlamydia felis (strain Fe/C-56) (Chlamydophila felis): bioB, Biotin synthase (Q255G8; by sequence model)
- Chlamydia pneumoniae (Chlamydophila pneumoniae): bioB, Biotin synthase (Q9Z6L5; by sequence model)
- Chlorobaculum parvum (strain DSM 263 / NCIMB 8327) (Chlorobium vibrioforme subsp. thiosulfatophilum): bioB, Biotin synthase (B3QLR7; by sequence model)
- Chlorobaculum tepidum (strain ATCC 49652 / DSM 12025 / NBRC 103806 / TLS) (Chlorobium tepidum): bioB, Biotin synthase (Q8KGB6; by sequence model)
- Chlorobium chlorochromatii (strain CaD3): bioB, Biotin synthase (Q3ANX4; by sequence model)
- Chlorobium limicola (strain DSM 245 / NBRC 103803 / 6330): bioB, Biotin synthase (B3EI42; by sequence model)
- Chlorobium luteolum (strain DSM 273 / BCRC 81028 / 2530) (Pelodictyon luteolum): bioB, Biotin synthase (Q3B169; by sequence model)
- Chlorobium phaeobacteroides (strain BS1): bioB, Biotin synthase (B3EPW2; by sequence model)
- Chlorobium phaeobacteroides (strain DSM 266 / SMG 266 / 2430): bioB, Biotin synthase (A1BCQ5; by sequence model)
- Chlorobium phaeovibrioides (strain DSM 265 / 1930) (Prosthecochloris vibrioformis (strain DSM 265)): bioB, Biotin synthase (A4SGW2; by sequence model)
- Christiangramia forsetii (strain DSM 17595 / CGMCC 1.15422 / KT0803) (Gramella forsetii): bioB, Biotin synthase (A0M7A9; by sequence model)
- Chromobacterium violaceum (strain ATCC 12472 / DSM 30191 / JCM 1249 / CCUG 213 / NBRC 12614 / NCIMB 9131 / NCTC 9757 / MK): bioB, Biotin synthase (Q7NPW1; by sequence model)
- Chromohalobacter israelensis (strain ATCC BAA-138 / DSM 3043 / CIP 106854 / NCIMB 13768 / 1H11) (Chromohalobacter salexigens): bioB, Biotin synthase (Q1QYD5; by sequence model)
- Citrifermentans bemidjiense (strain ATCC BAA-1014 / DSM 16622 / JCM 12645 / Bem) (Geobacter bemidjiensis): bioB, Biotin synthase (B5ECN1; by sequence model)
- Citrobacter freundii: bioB, Biotin synthase (P12997)
- Citrobacter koseri (strain ATCC BAA-895 / CDC 4225-83 / SGSC4696): bioB, Biotin synthase (A8AJ12; by sequence model)
- Clostridioides difficile (strain 630) (Peptoclostridium difficile): bioB, Biotin synthase (Q18D35; by sequence model)
- Clostridium acetobutylicum (strain ATCC 824 / DSM 792 / JCM 1419 / IAM 19013 / LMG 5710 / NBRC 13948 / NRRL B-527 / VKM B-1787 / 2291 / W): bioB, Biotin synthase (Q97MI6; by sequence model)
- Clostridium beijerinckii (strain ATCC 51743 / NCIMB 8052) (Clostridium acetobutylicum): bioB, Biotin synthase (A6LUQ4; by sequence model)
- Clostridium botulinum (strain ATCC 19397 / Type A): bioB, Biotin synthase (A7FVS6; by sequence model)
- Clostridium botulinum (strain Alaska E43 / Type E3): bioB, Biotin synthase (B2V167; by sequence model)
- Clostridium botulinum (strain Eklund 17B / Type B): bioB, Biotin synthase (B2TL73; by sequence model)
- Clostridium botulinum (strain Hall / ATCC 3502 / NCTC 13319 / Type A): bioB, Biotin synthase (A5I427; by sequence model)
- Clostridium botulinum (strain Langeland / NCTC 10281 / Type F): bioB, Biotin synthase (A7GFJ9; by sequence model)
- Clostridium botulinum (strain Loch Maree / Type A3): bioB, Biotin synthase (B1KW08; by sequence model)
- Clostridium botulinum (strain Okra / Type B1): bioB, Biotin synthase (B1IHH9; by sequence model)
- Clostridium kluyveri (strain NBRC 12016): bioB, Biotin synthase (B9E2A2; by sequence model)
- Clostridium novyi (strain NT): bioB, Biotin synthase (A0PYU9; by sequence model)
- Clostridium perfringens (strain 13 / Type A): bioB, Biotin synthase (Q8XK59; by sequence model)
- Clostridium perfringens (strain ATCC 13124 / DSM 756 / JCM 1290 / NCIMB 6125 / NCTC 8237 / Type A): bioB, Biotin synthase (Q0TQ59; by sequence model)
- Clostridium tetani (strain Massachusetts / E88): bioB, Biotin synthase (Q899M1; by sequence model)
- Colwellia psychrerythraea (strain 34H / ATCC BAA-681) (Vibrio psychroerythus): bioB, Biotin synthase (Q481G0; by sequence model)
- Corynebacterium diphtheriae (strain ATCC 700971 / NCTC 13129 / Biotype gravis): bioB2, Biotin synthase 2 (Q6NHL3; by sequence model); bioB1, Biotin synthase 1 (Q6NKC7; by sequence model)
- Corynebacterium efficiens (strain DSM 44549 / YS-314 / AJ 12310 / JCM 11189 / NBRC 100395): bioB, Biotin synthase (Q8FUD1; by sequence model)
- Corynebacterium glutamicum (strain ATCC 13032 / DSM 20300 / JCM 1318 / BCRC 11384 / CCUG 27702 / LMG 3730 / NBRC 12168 / NCIMB 10025 / NRRL B-2784 / 534): bioB, Biotin synthase (P46396; by sequence model)
- Corynebacterium glutamicum (strain R): bioB, Biotin synthase (A4QA10; by sequence model)
- Corynebacterium jeikeium (strain K411): bioB, Biotin synthase (Q4JWG3; by sequence model)
- Corynebacterium urealyticum (strain ATCC 43042 / DSM 7109): bioB, Biotin synthase (B1VF77; by sequence model)
- Coxiella burnetii (strain CbuG_Q212) (Coxiella burnetii (strain Q212)): bioB, Biotin synthase (B6J074; by sequence model)
- Coxiella burnetii (strain CbuK_Q154) (Coxiella burnetii (strain Q154)): bioB, Biotin synthase (B6J725; by sequence model)
- Coxiella burnetii (strain Dugway 5J108-111): bioB, Biotin synthase (A9KG71; by sequence model)
- Coxiella burnetii (strain RSA 331 / Henzerling II): bioB, Biotin synthase (A9NCS0; by sequence model)
- Coxiella burnetii (strain RSA 493 / Nine Mile phase I): bioB, Biotin synthase (Q83CU5; by sequence model)
- Crocosphaera subtropica (strain ATCC 51142 / BH68) (Cyanothece sp. (strain ATCC 51142)): bioB, Biotin synthase (B1WTI3; by sequence model)
- Cronobacter sakazakii (strain ATCC BAA-894) (Enterobacter sakazakii): bioB, Biotin synthase (A7MJ03; by sequence model)
- Cupriavidus metallidurans (strain ATCC 43123 / DSM 2839 / NBRC 102507 / CH34) (Ralstonia metallidurans): bioB, Biotin synthase (Q1LS73; by sequence model)
- Cupriavidus necator (strain ATCC 17699 / DSM 428 / KCTC 22496 / NCIMB 10442 / H16 / Stanier 337) (Ralstonia eutropha): bioB, Biotin synthase (Q0KF86; by sequence model)
- Cupriavidus pinatubonensis (strain JMP 134 / LMG 1197) (Cupriavidus necator (strain JMP 134)): bioB, Biotin synthase (Q477A1; by sequence model)
- Cupriavidus taiwanensis (strain DSM 17343 / BCRC 17206 / CCUG 44338 / CIP 107171 / LMG 19424 / R1) (Ralstonia taiwanensis (strain LMG 19424)): bioB, Biotin synthase (B2AGA0; by sequence model)
- Cutibacterium acnes (strain DSM 16379 / KPA171202) (Propionibacterium acnes): bioB, Biotin synthase (Q6A7V7; by sequence model)
- Cyanothece sp. (strain PCC 7425 / ATCC 29141): bioB, Biotin synthase (B8HPP0; by sequence model)
- Cytophaga hutchinsonii (strain ATCC 33406 / DSM 1761 / CIP 103989 / NBRC 15051 / NCIMB 9469 / D465): bioB, Biotin synthase (Q11S94; by sequence model)
- Dechloromonas aromatica (strain RCB): bioB, Biotin synthase (Q47IF6; by sequence model)
- Delftia acidovorans (strain DSM 14801 / SPH-1): bioB, Biotin synthase (A9C2R2; by sequence model)
- Desulfatibacillum aliphaticivorans: bioB, Biotin synthase (B8FHQ1; by sequence model)
- Desulforamulus reducens (strain ATCC BAA-1160 / DSM 100696 / MI-1) (Desulfotomaculum reducens): bioB, Biotin synthase (A4J1M3; by sequence model)
- Desulforudis audaxviator (strain MP104C): bioB, Biotin synthase (B1I4G4; by sequence model)
- Desulfosudis oleivorans (strain DSM 6200 / JCM 39069 / Hxd3) (Desulfococcus oleovorans): bioB, Biotin synthase (A8ZUS9; by sequence model)
- Desulfotalea psychrophila (strain LSv54 / DSM 12343): bioB, Biotin synthase (Q6AK48; by sequence model)
- Desulfovibrio desulfuricans (strain ATCC 27774 / DSM 6949 / MB): bioB, Biotin synthase (B8J0C6; by sequence model)
- Ectopseudomonas mendocina (strain ymp) (Pseudomonas mendocina): bioB, Biotin synthase (A4XZR9; by sequence model)
- Ehrlichia canis (strain Jake): bioB, Biotin synthase (Q3YRG6; by sequence model)
- Ehrlichia chaffeensis (strain ATCC CRL-10679 / Arkansas): bioB, Biotin synthase (Q2GHB1; by sequence model)
- Ehrlichia ruminantium (strain Gardel): bioB, Biotin synthase (Q5FFY2; by sequence model)
- Ehrlichia ruminantium (strain Welgevonden): bioB, Biotin synthase (Q5HAN0; by sequence model)
- Ehrlichia sennetsu (strain ATCC VR-367 / Miyayama) (Neorickettsia sennetsu): bioB, Biotin synthase (Q2GDF4; by sequence model)
- Endomicrobium trichonymphae: bioB, Biotin synthase (B1GYW9; by sequence model)
- Enterobacter sp. (strain 638): bioB, Biotin synthase (A4W8B7; by sequence model)
- Erwinia tasmaniensis (strain DSM 17950 / CFBP 7177 / CIP 109463 / NCPPB 4357 / Et1/99): bioB, Biotin synthase (B2VBT9; by sequence model)
- Erythrobacter litoralis (strain HTCC2594): bioB, Biotin synthase (Q2NB65; by sequence model)
- Escherichia coli (strain 55989 / EAEC): bioB, Biotin synthase (B7LC57; by sequence model)
- Escherichia coli (strain ATCC 8739 / DSM 1576 / NBRC 3972 / NCIMB 8545 / WDCM 00012 / Crooks): bioB, Biotin synthase (B1IXJ3; by sequence model)
- Escherichia coli (strain K12 / DH10B): bioB, Biotin synthase (B1X7A5; by sequence model)
- Escherichia coli (strain SE11): bioB, Biotin synthase (B6I7S9; by sequence model)
- Escherichia coli (strain SMS-3-5 / SECEC): bioB, Biotin synthase (B1LM66; by sequence model)
- Escherichia coli (strain UTI89 / UPEC): bioB, Biotin synthase (Q1REF5; by sequence model)
- Escherichia coli O127:H6 (strain E2348/69 / EPEC): bioB, Biotin synthase (B7ULX2; by sequence model)
- Escherichia coli O139:H28 (strain E24377A / ETEC): bioB, Biotin synthase (A7ZJI4; by sequence model)
- Escherichia coli O157:H7: bioB, Biotin synthase (Q8X825; by sequence model)
- Escherichia coli O157:H7 (strain EC4115 / EHEC): bioB, Biotin synthase (B5YRL4; by sequence model)
- Escherichia coli O17:K52:H18 (strain UMN026 / ExPEC): bioB, Biotin synthase (B7NA74; by sequence model)
- Escherichia coli O1:K1 / APEC: bioB, Biotin synthase (A1A917; by sequence model)
- Escherichia coli O45:K1 (strain S88 / ExPEC): bioB, Biotin synthase (B7MGN3; by sequence model)
- Escherichia coli O6:H1 (strain CFT073 / ATCC 700928 / UPEC): bioB, Biotin synthase (Q8FJQ3; by sequence model)
- Escherichia coli O6:K15:H31 (strain 536 / UPEC): bioB, Biotin synthase (Q0TJS3; by sequence model)
- Escherichia coli O7:K1 (strain IAI39 / ExPEC): bioB, Biotin synthase (B7NNK5; by sequence model)
- Escherichia coli O8 (strain IAI1): bioB, Biotin synthase (B7M747; by sequence model)
- Escherichia coli O81 (strain ED1a): bioB, Biotin synthase (B7MQM8; by sequence model)
- Escherichia coli O9:H4 (strain HS): bioB, Biotin synthase (A7ZY31; by sequence model)
- Escherichia fergusonii (strain ATCC 35469 / DSM 13698 / CCUG 18766 / IAM 14443 / JCM 21226 / LMG 7866 / NBRC 102419 / NCTC 12128 / CDC 0568-73): bioB, Biotin synthase (B7LJY8; by sequence model)
- Flavobacterium johnsoniae (strain ATCC 17061 / DSM 2064 / JCM 8514 / BCRC 14874 / CCUG 350202 / NBRC 14942 / NCIMB 11054 / UW101) (Cytophaga johnsonae): bioB, Biotin synthase (A5FLT1; by sequence model)
- Flavobacterium psychrophilum (strain ATCC 49511 / DSM 21280 / CIP 103535 / JIP02/86): bioB, Biotin synthase (A6GW77; by sequence model)
- Francisella philomiragia subsp. philomiragia (strain ATCC 25017 / CCUG 19701 / FSC 153 / O#319-036): bioB, Biotin synthase (B0U0S3; by sequence model)
- Francisella tularensis subsp. holarctica (strain FTNF002-00 / FTA): bioB, Biotin synthase (A7NCW7; by sequence model)
- Francisella tularensis subsp. holarctica (strain LVS): bioB, Biotin synthase (Q2A2V9; by sequence model)
- Francisella tularensis subsp. holarctica (strain OSU18): bioB, Biotin synthase (Q0BLD5; by sequence model)
- Francisella tularensis subsp. mediasiatica (strain FSC147): bioB, Biotin synthase (B2SGE3; by sequence model)
- Francisella tularensis subsp. novicida (strain ATCC 15482 / CCUG 33449 / U112): bioB, Biotin synthase (A0Q638; by sequence model)
- Francisella tularensis subsp. tularensis (strain FSC 198): bioB, Biotin synthase (Q14HR4; by sequence model)
- Francisella tularensis subsp. tularensis (strain SCHU S4 / Schu 4): bioB, Biotin synthase (Q5NGB2; by sequence model)
- Francisella tularensis subsp. tularensis (strain WY96-3418): bioB, Biotin synthase (A4IXP5; by sequence model)
- Frankia alni (strain DSM 45986 / CECT 9034 / ACN14a): bioB, Biotin synthase (Q0RD46; by sequence model)
- Frankia casuarinae (strain DSM 45818 / CECT 9043 / HFP020203 / CcI3): bioB2, Biotin synthase 2 (Q2J5A7; by sequence model); bioB1, Biotin synthase 1 (Q2J6H8; by sequence model)
- Fusobacterium nucleatum subsp. nucleatum (strain ATCC 25586 / DSM 15643 / BCRC 10681 / CIP 101130 / JCM 8532 / KCTC 2640 / LMG 13131 / VPI 4355): bioB, Biotin synthase (Q8REU0; by sequence model)
- Geobacillus kaustophilus (strain HTA426): bioB, Biotin synthase (Q5KZN1; by sequence model)
- Geobacillus thermodenitrificans (strain NG80-2): bioB, Biotin synthase (A4IN84; by sequence model)
- Geobacter metallireducens (strain ATCC 53774 / DSM 7210 / GS-15): bioB, Biotin synthase (Q39VB0; by sequence model)
- Geobacter sulfurreducens (strain ATCC 51573 / DSM 12127 / PCA): bioB, Biotin synthase (Q74CT7; by sequence model)
- Geotalea daltonii (strain DSM 22248 / JCM 15807 / FRC-32) (Geobacter daltonii): bioB, Biotin synthase (B9M305; by sequence model)
- Geotalea uraniireducens (strain Rf4) (Geobacter uraniireducens): bioB, Biotin synthase (A5G3Q7; by sequence model)
- Gillisella ampelina (strain ATCC BAA-846 / DSM 112012 / S4) (Agrobacterium vitis): bioB, Biotin synthase (B9JYY6; by sequence model)
- Glaesserella parasuis serovar 5 (strain SH0165) (Haemophilus parasuis): bioB, Biotin synthase (B8F6C9; by sequence model)
- Gloeobacter violaceus (strain ATCC 29082 / PCC 7421): bioB, Biotin synthase (Q7NDA8; by sequence model)
- Gloeothece citriformis (strain PCC 7424) (Cyanothece sp. (strain PCC 7424)): bioB, Biotin synthase (B7KFJ9; by sequence model)
- Gluconacetobacter diazotrophicus (strain ATCC 49037 / DSM 5601 / CCUG 37298 / CIP 103539 / LMG 7603 / PAl5): bioB, Biotin synthase (A9HRF2; by sequence model)
- Gluconobacter oxydans (strain 621H) (Gluconobacter suboxydans): bioB, Biotin synthase (Q5FPC9; by sequence model)
- Granulibacter bethesdensis (strain ATCC BAA-1260 / CGDNIH1): bioB, Biotin synthase (Q0BUV5; by sequence model)
- Haemophilus ducreyi (strain 35000HP / ATCC 700724): bioB, Biotin synthase (Q7VMH0; by sequence model)
- Haemophilus influenzae (strain 86-028NP): bioB, Biotin synthase (Q4QLQ0; by sequence model)
- Haemophilus influenzae (strain ATCC 51907 / DSM 11121 / KW20 / Rd): bioB, Biotin synthase (P44987; by sequence model)
- Haemophilus influenzae (strain PittEE): bioB, Biotin synthase (A5UD65; by sequence model)
- Haemophilus influenzae (strain PittGG): bioB, Biotin synthase (A5UIF3; by sequence model)
- Hahella chejuensis (strain KCTC 2396): bioB, Biotin synthase (Q2SBD4; by sequence model)
- Halalkalibacterium halodurans (strain ATCC BAA-125 / DSM 18197 / FERM 7344 / JCM 9153 / C-125) (Bacillus halodurans): bioB, Biotin synthase (Q9KC26; by sequence model)
- Halorhodospira halophila (strain DSM 244 / SL1) (Ectothiorhodospira halophila (strain DSM 244 / SL1)): bioB, Biotin synthase (A1WVM7; by sequence model)
- Helicobacter acinonychis (strain Sheeba): bioB, Biotin synthase (Q17VA0; by sequence model)
- Helicobacter hepaticus (strain ATCC 51449 / 3B1): bioB, Biotin synthase (Q7VFE6; by sequence model)
- Helicobacter pylori (strain ATCC 700392 / 26695) (Campylobacter pylori): bioB, Biotin synthase (O25956; by sequence model)
- Helicobacter pylori (strain DSM 105292 / G27): bioB, Biotin synthase (B5Z928; by sequence model)
- Helicobacter pylori (strain HPAG1): bioB, Biotin synthase (Q1CRM5; by sequence model)
- Helicobacter pylori (strain J99 / ATCC 700824) (Campylobacter pylori J99): bioB, Biotin synthase (Q9ZJK8; by sequence model)
- Helicobacter pylori (strain P12): bioB, Biotin synthase (B6JNP9; by sequence model)
- Helicobacter pylori (strain Shi470): bioB, Biotin synthase (B2UVE8; by sequence model)
- Heliobacterium modesticaldum (strain ATCC 51547 / Ice1): bioB, Biotin synthase (B0TE53; by sequence model)
- Herminiimonas arsenicoxydans: bioB, Biotin synthase (A4G1F1; by sequence model)
- Histophilus somni (strain 129Pt) (Haemophilus somnus): bioB, Biotin synthase (Q0I355; by sequence model)
- Histophilus somni (strain 2336) (Haemophilus somnus): bioB, Biotin synthase (B0UUK6; by sequence model)
- Hydrogenobaculum sp. (strain Y04AAS1): bioB, Biotin synthase (B4U973; by sequence model)
- Hydrogenovibrio crunogenus (strain DSM 25203 / XCL-2) (Thiomicrospira crunogena): bioB, Biotin synthase (Q31E55; by sequence model)
- Hyphomonas neptunium (strain ATCC 15444): bioB, Biotin synthase (Q0C661; by sequence model)
- Idiomarina loihiensis (strain ATCC BAA-735 / DSM 15497 / L2-TR): bioB, Biotin synthase (Q5QZ16; by sequence model)
- Janthinobacterium sp. (strain Marseille) (Minibacterium massiliensis): bioB, Biotin synthase (A6SU66; by sequence model)
- Klebsiella pneumoniae subsp. pneumoniae (strain ATCC 700721 / MGH 78578): bioB, Biotin synthase (A6T6L5; by sequence model)
- Klebsiella variicola (strain 342) (Klebsiella pneumoniae): bioB, Biotin synthase (B5XZ75; by sequence model)
- Kocuria rhizophila (strain ATCC 9341 / DSM 348 / NBRC 103217 / DC2201): bioB, Biotin synthase (B2GLQ7; by sequence model)
- Lawsonia intracellularis (strain PHE/MN1-00): bioB, Biotin synthase (Q1MRA1; by sequence model)
- Legionella pneumophila (strain Corby): bioB, Biotin synthase (A5IBW2; by sequence model)
- Legionella pneumophila (strain Lens): bioB, Biotin synthase (Q5WW97; by sequence model)
